MNXR206637: reaction in the MetaNetX namespace

Reaction: NADH (MNXM10) + H(+) (MNXM1) + 3-oxo-(6Z,9Z,12Z,15Z,18Z)-tetracosapentaenoyl-CoA (MNXM739237) = 3(S)-Hydroxy-Tetracosa-6,9,12,15,18-All-Cis-Pentaenoyl Coenzyme A (MNXM744502) + NAD(+) (MNXM8)
Mass and charge balanced.

The same reaction in each source database:
- VMH RE3156X: Nicotinamide adenine dinucleotide + 3(S)-hydroxy-tetracosa-6,9,12,15,18-all-cis-pentaenoyl-CoA => h + Nicotinamide adenine dinucleotide - reduced + 3-oxo-all-cis-6,9,12,15,18-tetracosapentaenoyl-CoA
